Oxaprozin
Homo sapiens, Comparative Toxicogenomics Database, MeSH D000077431

Oxaprozin results in increased activity of protein:
- HSF1 (PMID 34170685)
- PPARG (PMID 12065695)

Oxaprozin affects the activity of protein:
- CYP4A11 (PMID 37499995)

Oxaprozin affects the expression of mRNA:
- HLA-DQB1 (PMID 25811541)

Oxaprozin results in increased expression of protein:
- NGFR (PMID 17409433)

Effects on cell and tissue processes:
- Oxaprozin results in decreased cellular response to cisplatin, in Bronchi, Neuroendocrine Cells, Cell Line, Tumor (PMID 33785417)
- Oxaprozin results in increased negative regulation of cell population proliferation, in A549 Cells (PMID 33785417)
- Oxaprozin results in increased negative regulation of cell population proliferation, in Bronchi, Neuroendocrine Cells, Cell Line, Tumor (PMID 33785417)
